Pathway figure: The Hippo pathway in the pathogenesis of inflammatory bowel disease
Paper: The role of the Hippo pathway in the pathogenesis of inflammatory bowel disease. Zhuo Xie, et al. Cell Death Dis. 2021 Jan;12(1):79. PMC7804279, F3
Candidate Homo sapiens genes, from OCR of the figure and alias matching: STAT3, SMAD2, SMAD3, FOXP3, MST1

Caption: TGF-β stimulates Smad2 and Smad3, thereby activating Foxp3 and promoting Treg cell differentiation. TGF-β and IL-6 together stimulate JAK kinases and transcription factors STAT3 and STAT5, subsequently activating RORγt and Th17 cell generation. MST1/2 enhances the stability of Foxp3 and promotes Treg cell generation through LATS1/2, NDR1/2, and YAP. In contrast, TAZ inhibits foxp3 and attenuates Treg cell generation but promotes the process of Th17 cell generation. In addition, TEAD1 may hinder Th17 cell formation. Arrows and blunt ends indicate activation and repression, respectively.
